Organism: Homo sapiens

Complexes listed under this subunit:
[this subunit] x4, KCNAB2 x4 [PDB; PDB:7ej1, PDB:7wf4, PDB:7wf3, PDB:7ej2]

Subunit: KCNA3